Reaction: L-threonine zwitterion (CHEBI:57926) => ammonium (CHEBI:28938) + 2-oxobutanoate (CHEBI:16763)

Mechanism proposal 1 (rating 3 of 3): Although there is no mechanism currently in the literature, the enzyme is supposed to function in a similar way to other PLP-dependent enzymes. Thus: (1) formation of external aldimine (with amine group of Threonine substrate), (2) isomerisation, (3) elimination of hydroxyl group, forming double bonded carbon atoms, leading to aminoacrylate intermediate, (4) formation of internal aldimine, leading to the elimination of imine intermediate from PLP, and finally (5) non-enzymatic formation of ammonia and oxobutanoate.
Step 1. 
References: (PMID:9562556)

Catalytic residues:
- Lys62 (Lys62 in PDB 1tdj chain A, CATH 3.40.50.1100): covalent catalysis, proton shuttle (general acid/base)
- Ser315 (Ser315 in PDB 1tdj chain A, CATH 3.40.50.1100): electrostatic stabiliser

The enzyme is threonine ammonia-lyase (biosynthetic) (EC 4.3.1.19), M-CSA entry 886. Reference protein: ilvA (P04968) of Escherichia coli (strain K12).
Catalyses the anaerobic formation of alpha-ketobutyrate and ammonia from threonine in a two-step reaction. The first step involved a dehydration of threonine and a production of enamine intermediates (aminocrotonate), which tautomerises to its imine form (iminobutyrate). Both intermediates are unstable and short-lived. The second step is the non-enzymatic hydrolysis of the enamine/imine intermediates to form 2-ketobutyrate and free ammonia.
